Enzyme class EC 1.3.7.-: Oxidoreductases > Acting on the CH-CH group of donors > With an iron-sulfur protein as acceptor

Members:

- EC 1.3.7.1: 6-hydroxynicotinate reductase. 1,4,5,6-tetrahydro-6-oxonicotinate + oxidized 2[4Fe-4S]-[ferredoxin] = 6-hydroxynicotinate + reduced 2[4Fe-4S]-[ferredoxin] + 2 H(+)
- EC 1.3.7.2: 15,16-dihydrobiliverdin:ferredoxin oxidoreductase. 15,16-dihydrobiliverdin + oxidized 2[4Fe-4S]-[ferredoxin] = biliverdin IXalpha + reduced 2[4Fe-4S]-[ferredoxin] + 2 H(+)
- EC 1.3.7.3: phycoerythrobilin:ferredoxin oxidoreductase. (3Z)-phycoerythrobilin + oxidized 2[4Fe-4S]-[ferredoxin] = 15,16-dihydrobiliverdin + reduced 2[4Fe-4S]-[ferredoxin] + 2 H(+)
- EC 1.3.7.4: phytochromobilin:ferredoxin oxidoreductase. (3Z)-phytochromobilin + 2 oxidized [2Fe-2S]-[ferredoxin] = biliverdin IXalpha + 2 reduced [2Fe-2S]-[ferredoxin] + 2 H(+)
- EC 1.3.7.5: phycocyanobilin:ferredoxin oxidoreductase. (2R,3Z)-phycocyanobilin + 4 oxidized [2Fe-2S]-[ferredoxin] = biliverdin IXalpha + 4 reduced [2Fe-2S]-[ferredoxin] + 4 H(+)
- EC 1.3.7.6: phycoerythrobilin synthase. (3Z)-phycoerythrobilin + 2 oxidized 2[4Fe-4S]-[ferredoxin] = biliverdin IXalpha + 2 reduced 2[4Fe-4S]-[ferredoxin] + 4 H(+)
- EC 1.3.7.7: ferredoxin:protochlorophyllide reductase (ATP-dependent). chlorophyllide a + oxidized 2[4Fe-4S]-[ferredoxin] + 2 ADP + 2 phosphate = protochlorophyllide a + reduced 2[4Fe-4S]-[ferredoxin] + 2 ATP + 2 H2O
- EC 1.3.7.8: benzoyl-CoA reductase. cyclohexa-1,5-diene-1-carbonyl-CoA + oxidized 2[4Fe-4S]-[ferredoxin] + 2 ADP + 2 phosphate = reduced 2[4Fe-4S]-[ferredoxin] + benzoyl-CoA + 2 ATP + 2 H2O
- EC 1.3.7.9: Transferred entry: 1.1.7.1 (4-hydroxybenzoyl-CoA reductase)
- EC 1.3.7.10: Transferred entry: 1.14.19.8 (pentalenolactone synthase)
- EC 1.3.7.11: 2,3-bis-O-geranylgeranyl-sn-glycero-phospholipid reductase. a 2,3-bis-O-phytanyl-sn-glycerol 1-phospholipid + 8 oxidized 2[4Fe-4S]-[ferredoxin] = a 2,3-bis-O-(geranylgeranyl)-sn-glycerol 1-phospholipid + 8 reduced 2[4Fe-4S]-[ferredoxin] + 16 H(+)
- EC 1.3.7.12: red chlorophyll catabolite reductase. primary fluorescent chlorophyll catabolite + 2 oxidized [2Fe-2S]-[ferredoxin] = red chlorophyll catabolite + 2 reduced [2Fe-2S]-[ferredoxin] + 3 H(+)
- EC 1.3.7.13: 3,8-divinyl protochlorophyllide a 8-vinyl-reductase (ferredoxin). protochlorophyllide a + 2 oxidized [2Fe-2S]-[ferredoxin] = 3,8-divinyl protochlorophyllide a + 2 reduced [2Fe-2S]-[ferredoxin] + 2 H(+)
- EC 1.3.7.14: 3,8-divinyl chlorophyllide a reductase. bacteriochlorophyllide g + 2 oxidized [2Fe-2S]-[ferredoxin] + ADP + phosphate = 3,8-divinyl chlorophyllide a + 2 reduced [2Fe-2S]-[ferredoxin] + ATP + H2O + H(+)
- EC 1.3.7.15: chlorophyllide a reductase. (1) 3-deacetyl-3-vinylbacteriochlorophyllide a + 2 oxidized [2Fe-2S]-[ferredoxin] + ADP + phosphate = chlorophyllide a + 2 reduced [2Fe-2S]-[ferredoxin] + ATP + H2O + H(+). (2) bacteriochlorophyllide a + 2 oxidized [2Fe-2S]-[ferredoxin] + ADP + phosphate = 3-acetyl-3-devinylchlorophyllide a + 2 reduced [2Fe-2S]-[ferredoxin] + ATP + H2O + H(+). (3) 3-deacetyl-3-(1-hydroxyethyl)bacteriochlorophyllide a + 2 oxidized [2Fe-2S]-[ferredoxin] + ADP + phosphate = 3-devinyl-3-(1-hydroxyethyl)chlorophyllide a + 2 reduced [2Fe-2S]-[ferredoxin] + ATP + H2O + H(+)
